yeast-GEM: DNA repair
Organism: Saccharomyces cerevisiae S288C
1 reaction and 1 gene.

1. 8-oxo-dGTP diphosphohydrolase (r_4279), EC 3.6.1.55
   H2O + 8-oxo-dGTP => diphosphate + H+ + 8-oxo-dGMP  (peroxisome)
   Genes: PCD1 [YLR151C]
   Note: added after new annotation (PR #142) | model.S(608,3642) curated (PR #222) | rxnDirection curated (PR #227)